Organism: Mus musculus
Source: miRTarBase
Content: experimentally tested microRNA to target interactions; genes are those of the organism named

Repressed targets with strong evidence (1):
- Tppp (tubulin polymerization promoting protein): Immunoblot, Immunocytochemistry, Luciferase reporter assay, Microarray, qRT-PCR, Other (site CAUUGCACUUCAUUACAUUCCU); PMID 19606501

Weak evidence from HITS-CLIP聽, PMID 24038734 (1):
Pxdn

microRNA: hsa-miR-206
